AZD5069
Type: synthetic organic

Targets:
1. CXCR1 [CXCR1] (antagonist; pIC50 6.9; human; PMID 25736418)
2. CXCR2 [CXCR2] (antagonist, selective; pIC50 9.1; human; PMID 25736418)